Ancestry of Eukaryotic Fe-S cluster synthesis pathways
Dominant contribution of Asgard archaea to eukaryogenesis. Victor Tobiasson, et al. bioRxiv. 2025 Jul 14;650(8100). PMC12338589, F3

Schematics for Fe-S cluster synthesis and assembly including downstream cytosolic Fe-S insertion are shown. Boxes indicate individual KOGs covered by EPOCs. Full color indicates support for ancestry with an aELW > 0.5, boxes with mixed color indicate unresolved ancestries with ELWs < 0.5 for the two most likely estimates. Mixed Prokaryotic ancestries represent all possible taxa, including Alphaproteobacteria

Possible Homo sapiens genes, matched automatically to the figure's text: MMS19, ABCB7, ISCU, IBA57, NFS1, ISCA1, ISCA2
